Pathway figure: Compartments of the secretory pathway
Paper: Role of Host Cell Secretory Machinery in Zika Virus Life Cycle. Garrett Sager, et al. Viruses. 2018 Oct;10(10):559. PMC6213159, Figure 2
Automatic matches of the figure's words to Homo sapiens gene names (unchecked): CLTB, TG, CLTA, CLTC, CISH

Caption: Compartments of the secretory pathway. Transport steps are indicated by arrows. Secretory cargos are synthesized in the ribosome-studded ER, exit the ER at ERES in COPII-coated (brown) vesicles and are transported to the ER-Golgi compartment (ERGIC) and then to the Golgi. After passage through the Golgi complex in the cis-to-trans direction, cargos are packaged at the TGN for delivery to the PM, early and late endosomes and in some cells to secretory granules. Sorting into endosomal compartments and secretory granules is mediated by clathrin-coated (red) vesicles. Transport to the PM is mediated by transport tubules. A COPI-mediated (green) recycling pathway retrieves escaped proteins from the ERGIC and the Golgi and returns them to the ER. Multivesicular bodies form by invaginations of endosomal membrane into its lumen and can fuse with the PM to release their content of exosomal vesicles.
